Reaction: Acetaldehyde + Veratryl alcohol <-> Ethanol + Veratraldehyde (SABIO-RK)

Rhodococcus erythropolis: NDMA-dependent alcohol dehydrogenase (EC 1.1.99.36), P81747. Source: Nicotinoprotein (NADH-containing) alcohol dehydrogenase from Rhodococcus erythropolis DSM 1069: an efficient catalyst for coenzyme-independent oxidation of a broad spectrum of alcohols and the interconversion of alcohols and aldehydes (PMID 10784035).
  Acetaldehyde + Veratryl alcohol => Veratraldehyde + Ethanol; rate law Allosteric feedback inhibition; pH 7, 20 °C; concentration(Veratryl alcohol) 0.001 M, Km(Acetaldehyde) 0.00495 M, Vmax/Km(Acetaldehyde) 7 s^-1 g^-1, Vmax 3.5e-05 mol s^-1 g^-1